Scnn1b: innate immunity interactions
Curated in InnateDB. Organism: Mus musculus.

- Ikbkb physically interacts with Scnn1b (physical interaction). two hybrid, PMID 15292220; coimmunoprecipitation, kidney cell line, PMID 15292220